Organism: Enterobacteriales
Source: RegPrecise 3
Regulator type: Transcription factor
Regulation mode: repressor (activator)
Genomes: Salmonella typhimurium LT2 (2 genes); Yersinia pestis KIM (2 genes); Erwinia carotovora subsp. atroseptica SCRI1043 (2 genes); Photorhabdus luminescens subsp. laumondii TTO1 (2 genes); Klebsiella pneumoniae subsp. pneumoniae MGH 78578 (2 genes); Citrobacter koseri ATCC BAA-895 (2 genes); Serratia proteamaculans 568 (2 genes); Enterobacter sp. 638 (2 genes); Edwardsiella tarda EIB202 (2 genes); Escherichia coli str. K-12 substr. MG1655 (2 genes); Proteus mirabilis HI4320 (2 genes); Erwinia amylovora ATCC 49946 (2 genes)
Most common sites: ATTGCGGAAATTGATAT, ATATCAATTTCCGCAAT, GTTGCTTAAATTGATAT, ATATCAATTTAAGCAAC, ATTGCTTAAATTGATAT, ATATCAATTTAAGCAAT

Regulated gene orthologs, most conserved first:
- ilvY (transcriptional activator IlvY): 12 of 12 genomes (STM3908, y0344, ECA4222, plu4669, KPN_04272, CKO_00112, Spro_4752, Ent638_4010, ETAE_0093, b3773, PMI3304, EAM_0156)
- ilvC (ketol-acid reductoisomerase): 12 of 12 genomes (STM3909, y0345, ECA4221, plu4668, KPN_04273, CKO_00113, Spro_4751, Ent638_4009, ETAE_0094, b3774, PMI3305, EAM_0157)

Regulog: IlvY - Enterobacteriales
Biological process: Branched-chain amino acid biosynthesis
Effector: 2-Acetolactate
Regulator family: LysR
